MNXR101473: D-Methionine exchange

Reaction: D-methionine (MNXM1275) [side 1] = D-methionine (MNXM1275) [side 2]
Mass and charge balanced. Transport between compartments.
Compounds:
- D-methionine (MNXM1275; chebi:57932), C5H11NO2S, charge 0, SMILES CSCC[C@@H]([NH3+])C(=O)[O-]

The same reaction in each source database:
- BiGG EX_met__D_e (D-Methionine exchange): D-Methionine [model boundary] = D-Methionine [extracellular]
- BiGG METDtex (D-methionine transport via diffusion (extracellular to periplasm)): D-Methionine [periplasm] = D-Methionine [extracellular]
- Rhea 34911: D-methionine(in) = D-methionine(out)
- ModelSEED rxn08911 (D-methionine transport via diffusion (extracellular to periplasm); D-methionine transport via diffusion; METDtex): D-Methionine [inside] = D-Methionine [outside]
- VMH MET_Dtex: D-Methionine [extracellular] => D-Methionine [periplasm]
